Reactive Oxygen Species (part 8 of 19)
Homo sapiens, Comparative Toxicogenomics Database, MeSH D017382

- [hinokiflavone results in increased positive regulation of reactive oxygen species biosynthetic process] which results in increased abundance of Reactive Oxygen Species, in A549 Cells, Mitochondria (PMID 32252563)
- [hinokiflavone results in increased positive regulation of reactive oxygen species biosynthetic process] which results in increased abundance of Reactive Oxygen Species, in Cell Line, Tumor, Mitochondria (PMID 29635122)
- [Hydrogen Peroxide results in increased positive regulation of reactive oxygen species biosynthetic process] which results in increased abundance of Reactive Oxygen Species, in Lung, Cell Line, Tumor (PMID 29893964)
- [Hydrogen Peroxide results in increased positive regulation of reactive oxygen species biosynthetic process] which results in increased abundance of Reactive Oxygen Species, in Cell Line, Tumor (PMID 36186093)
- [Hydrogen Peroxide results in increased positive regulation of reactive oxygen species biosynthetic process] which results in increased abundance of Reactive Oxygen Species, in Prostate, Stromal Cells, Cell Line (PMID 28112004)
- imeglimin inhibits the reaction [[Lipopolysaccharides results in increased positive regulation of reactive oxygen species biosynthetic process] which results in increased abundance of Reactive Oxygen Species], in Macrophages, THP-1 Cells (PMID 38677784)
- [Iron Compounds results in increased positive regulation of reactive oxygen species biosynthetic process] which results in increased abundance of Reactive Oxygen Species, in Cornea, Epithelial Cells, Cell Line (PMID 28483490)
- kukoamine B inhibits the reaction [[Hydrogen Peroxide results in increased positive regulation of reactive oxygen species biosynthetic process] which results in increased abundance of Reactive Oxygen Species], in Neurons, Cell Line, Tumor (PMID 26164594)
- kukoamine B inhibits the reaction [[N-Methylaspartate results in increased positive regulation of reactive oxygen species biosynthetic process] which results in increased abundance of Reactive Oxygen Species], in Neurons, Cell Line, Tumor (PMID 26065936)
- [Lipopolysaccharides results in increased positive regulation of reactive oxygen species biosynthetic process] which results in increased abundance of Reactive Oxygen Species, in Lung, A549 Cells (PMID 30918470)
- [Lipopolysaccharides results in increased positive regulation of reactive oxygen species biosynthetic process] which results in increased abundance of Reactive Oxygen Species, in Macrophages, THP-1 Cells (PMID 38677784)
- [ME-344 results in increased positive regulation of reactive oxygen species biosynthetic process] which results in increased abundance of Reactive Oxygen Species, in Lung, Cell Line, Tumor (PMID 31227482)
- [ME-344 results in increased positive regulation of reactive oxygen species biosynthetic process] which results in increased abundance of Reactive Oxygen Species, in Cell Line, Tumor, Mitochondria (PMID 27391350)
- [microcystin YR results in increased positive regulation of reactive oxygen species biosynthetic process] which results in increased abundance of Reactive Oxygen Species, in Neutrophils, Cells, Cultured (PMID 18405933)
- MIR146A affects the reaction [[Rotenone results in increased positive regulation of reactive oxygen species biosynthetic process] which results in increased abundance of Reactive Oxygen Species], in Cell Line, Tumor, Mitochondria (PMID 32392329)
- MIR34A inhibits the reaction [TUG1 inhibits the reaction [[quinone results in increased positive regulation of reactive oxygen species biosynthetic process] which results in increased abundance of Reactive Oxygen Species]], in Cell Line, Tumor (PMID 39357595)
- MIR34A promotes the reaction [[quinone results in increased positive regulation of reactive oxygen species biosynthetic process] which results in increased abundance of Reactive Oxygen Species], in Cell Line, Tumor (PMID 39357595)
- [ochratoxin A results in increased positive regulation of reactive oxygen species biosynthetic process] which results in increased abundance of Reactive Oxygen Species, in Hepatic Stellate Cells, Cell Line (PMID 35543154)
- [Organophosphates results in increased positive regulation of reactive oxygen species biosynthetic process] which results in increased abundance of Reactive Oxygen Species, in Granulosa Cells, Cell Line, Tumor (PMID 38603619)
- [[[Oxygen deficiency co-treated with Glucose deficiency] affects the localization of GSDMD protein alternative form] which results in increased positive regulation of reactive oxygen species biosynthetic process] which results in increased abundance of Reactive Oxygen Species, in Brain, Pericytes, Mitochondria, Mitochondrial Membranes, Cell Line (PMID 37127800)
- [Oxygen deficiency results in increased positive regulation of reactive oxygen species biosynthetic process] which results in increased abundance of Reactive Oxygen Species, in Kidney Tubules, Proximal, Cell Line (PMID 35883890)
- [[Palmitic Acid co-treated with Oleic Acid] results in increased positive regulation of reactive oxygen species biosynthetic process] which results in increased abundance of Reactive Oxygen Species, in Hep G2 Cells (PMID 32369900)
- [Parathion results in increased positive regulation of reactive oxygen species biosynthetic process] which results in increased abundance of Reactive Oxygen Species, in Cell Line, Tumor (PMID 36458919)
- [Particulate Matter results in increased positive regulation of reactive oxygen species biosynthetic process] which results in increased abundance of Reactive Oxygen Species, in Lymphocytes, Mitochondria (PMID 29202419)
- [platycodin D results in increased positive regulation of reactive oxygen species biosynthetic process] which results in increased abundance of Reactive Oxygen Species, in Cell Line, Tumor (PMID 18804340)
- [[platycodin D results in increased positive regulation of reactive oxygen species biosynthetic process] which results in increased abundance of Reactive Oxygen Species] which affects regulation of mitochondrial membrane potential, in Cell Line, Tumor, Mitochondria (PMID 18804340)
- [quinone results in increased positive regulation of reactive oxygen species biosynthetic process] which results in increased abundance of Reactive Oxygen Species, in Cell Line, Tumor (PMID 39357595)
- [Rotenone results in increased positive regulation of reactive oxygen species biosynthetic process] which results in increased abundance of Reactive Oxygen Species, in Cell Line, Tumor, Mitochondria (PMID 32392329)
- [Rotenone results in increased positive regulation of reactive oxygen species biosynthetic process] which results in increased abundance of Reactive Oxygen Species, in Cell Line, Tumor (PMID 32913905)
- [sanggenone C results in increased positive regulation of reactive oxygen species biosynthetic process] which results in increased abundance of Reactive Oxygen Species, in Cell Line, Tumor (PMID 28849234)
- SIRT6 inhibits the reaction [MIR34A promotes the reaction [[quinone results in increased positive regulation of reactive oxygen species biosynthetic process] which results in increased abundance of Reactive Oxygen Species]], in Cell Line, Tumor (PMID 39357595)
- skullcapflavone II inhibits the reaction [[Rotenone results in increased positive regulation of reactive oxygen species biosynthetic process] which results in increased abundance of Reactive Oxygen Species], in Cell Line, Tumor (PMID 32913905)
- [terephthalic acid results in increased positive regulation of reactive oxygen species biosynthetic process] which results in increased abundance of Reactive Oxygen Species, in Precursor Cells, B-Lymphoid, Cell Line, Tumor (PMID 32023790)
- [tert-butylphenyl diphenyl phosphate results in increased positive regulation of reactive oxygen species biosynthetic process] which results in increased abundance of Reactive Oxygen Species, in Granulosa Cells, Cell Line, Tumor (PMID 35135005)
- [Tetrachlorodibenzodioxin results in increased positive regulation of reactive oxygen species biosynthetic process] which results in increased abundance of Reactive Oxygen Species, in Liver, Cell Line, Tumor (PMID 36534932)
- [[[Tetrachlorodibenzodioxin results in increased positive regulation of reactive oxygen species biosynthetic process] which results in increased abundance of Reactive Oxygen Species] which results in increased activity of PRKAA1 protein] which results in increased expression of CD36 protein, in Liver, Cell Line, Tumor (PMID 36534932)
- torularhodin inhibits the reaction [[Hydrogen Peroxide results in increased positive regulation of reactive oxygen species biosynthetic process] which results in increased abundance of Reactive Oxygen Species], in Prostate, Stromal Cells, Cell Line (PMID 28112004)
- torulene inhibits the reaction [[Hydrogen Peroxide results in increased positive regulation of reactive oxygen species biosynthetic process] which results in increased abundance of Reactive Oxygen Species], in Prostate, Stromal Cells, Cell Line (PMID 28112004)
- [tris(1,3-dichloro-2-propyl)phosphate results in increased positive regulation of reactive oxygen species biosynthetic process] which results in increased abundance of Reactive Oxygen Species, in Granulosa Cells, Cell Line, Tumor (PMID 35135005)
- [[tris(2-butoxyethyl) phosphate co-treated with tri-(2-chloroisopropyl)phosphate co-treated with tris(1,3-dichloro-2-propyl)phosphate co-treated with santicizer 148 co-treated with 2-ethylhexyldiphenylphosphate co-treated with tributyl phosphate] results in increased positive regulation of reactive oxygen species biosynthetic process] which results in increased abundance of Reactive Oxygen Species, in Granulosa Cells, Cell Line, Tumor (PMID 38603619)
- [Tritolyl Phosphates results in increased positive regulation of reactive oxygen species biosynthetic process] which results in increased abundance of Reactive Oxygen Species, in Granulosa Cells, Cell Line, Tumor (PMID 35135005)
- TUG1 inhibits the reaction [[quinone results in increased positive regulation of reactive oxygen species biosynthetic process] which results in increased abundance of Reactive Oxygen Species], in Cell Line, Tumor (PMID 39357595)
- [Acetylcysteine results in increased positive regulation of reactive oxygen species metabolic process] inhibits the reaction [geraniol results in increased abundance of Reactive Oxygen Species], in Hep G2 Cells (PMID 32119866)
- [Acetylcysteine results in increased positive regulation of reactive oxygen species metabolic process] which results in decreased abundance of Reactive Oxygen Species, in Lens, Crystalline, Epithelium, Cell Line (PMID 29426000)
- [Ascorbic Acid results in increased positive regulation of reactive oxygen species metabolic process] which results in decreased abundance of Reactive Oxygen Species, in Pancreas, Cell Line, Tumor (PMID 22678527)
- Cyclosporine inhibits the reaction [Reactive Oxygen Species results in increased positive regulation of release of cytochrome c from mitochondria], in Hep G2 Cells, Mitochondria (PMID 26884717)
- pifithrin inhibits the reaction [Reactive Oxygen Species results in increased positive regulation of release of cytochrome c from mitochondria], in Hep G2 Cells, Mitochondria (PMID 26884717)
- Reactive Oxygen Species results in increased positive regulation of release of cytochrome c from mitochondria, in Hep G2 Cells, Mitochondria (PMID 26884717)
- Reactive Oxygen Species results in decreased positive regulation of somatic stem cell population maintenance, in Blood, Endothelial Progenitor Cells (PMID 27311922)
- Acetylcysteine inhibits the reaction [Reactive Oxygen Species results in decreased positive regulation of T cell receptor signaling pathway], in T-Lymphocytes, Cells, Cultured (PMID 11916964)
- CAT protein inhibits the reaction [Reactive Oxygen Species results in decreased positive regulation of T cell receptor signaling pathway], in T-Lymphocytes, Cells, Cultured (PMID 11916964)
- CAT protein inhibits the reaction [[Reactive Oxygen Species results in decreased positive regulation of T cell receptor signaling pathway] which results in decreased expression of CD247 protein], in T-Lymphocytes, Cells, Cultured (PMID 11916964)
- CAT protein inhibits the reaction [[Reactive Oxygen Species results in decreased positive regulation of T cell receptor signaling pathway] which results in decreased phosphorylation of PLCG1 protein], in T-Lymphocytes, Cells, Cultured (PMID 11916964)
- manganese(III)-tetrakis(4-benzoic acid)porphyrin inhibits the reaction [Reactive Oxygen Species results in decreased positive regulation of T cell receptor signaling pathway], in T-Lymphocytes, Cells, Cultured (PMID 11916964)
- Reactive Oxygen Species results in decreased positive regulation of T cell receptor signaling pathway, in T-Lymphocytes, Cells, Cultured (PMID 11916964)
- [Reactive Oxygen Species results in decreased positive regulation of T cell receptor signaling pathway] which affects regulation of peptidyl-tyrosine phosphorylation, in T-Lymphocytes, Cells, Cultured (PMID 11916964)
- [Reactive Oxygen Species results in decreased positive regulation of T cell receptor signaling pathway] which results in decreased expression of CD247 protein, in T-Lymphocytes, Cells, Cultured (PMID 11916964)
- [Reactive Oxygen Species results in decreased positive regulation of T cell receptor signaling pathway] which results in decreased expression of LCK protein, in T-Lymphocytes, Cells, Cultured (PMID 11916964)
- [Reactive Oxygen Species results in decreased positive regulation of T cell receptor signaling pathway] which results in decreased phosphorylation of PLCG1 protein, in T-Lymphocytes, Cells, Cultured (PMID 11916964)
- [Arsenic Trioxide results in increased abundance of Reactive Oxygen Species] which results in increased programmed cell death in response to reactive oxygen species, in Cell Line, Tumor (PMID 21327864)
- cobaltiprotoporphyrin inhibits the reaction [[Arsenic Trioxide results in increased abundance of Reactive Oxygen Species] which results in increased programmed cell death in response to reactive oxygen species], in Cell Line, Tumor (PMID 21327864)
- zinc protoporphyrin promotes the reaction [[Arsenic Trioxide results in increased abundance of Reactive Oxygen Species] which results in increased programmed cell death in response to reactive oxygen species], in Cell Line, Tumor (PMID 21327864)
- [zinc protoporphyrin results in increased abundance of Reactive Oxygen Species] which results in increased programmed cell death in response to reactive oxygen species, in Cell Line, Tumor (PMID 21327864)
- EUK-172 inhibits the reaction [[Hydrogen Peroxide results in increased abundance of Reactive Oxygen Species] which results in increased protein modification process], in Neuroepithelial Cells, Cell Line, Tumor (PMID 23041154)
- [Hydrogen Peroxide results in increased abundance of Reactive Oxygen Species] which results in increased protein modification process, in Neuroepithelial Cells, Cell Line, Tumor (PMID 23041154)
- [2,3,5-(triglutathion-S-yl)hydroquinone results in increased reactive oxygen species biosynthetic process] which results in increased abundance of Reactive Oxygen Species, in Liver, Epithelial Cells, Cell Line, Intracellular Space (PMID 30976846)
- Acetylcysteine inhibits the reaction [[2,3,5-(triglutathion-S-yl)hydroquinone results in increased reactive oxygen species biosynthetic process] which results in increased abundance of Reactive Oxygen Species], in Liver, Epithelial Cells, Cell Line, Intracellular Space (PMID 30976846)
- Acetylcysteine inhibits the reaction [[Hydrogen Peroxide results in increased reactive oxygen species biosynthetic process] which results in increased abundance of Reactive Oxygen Species], in Retinal Pigment Epithelium, Cell Line (PMID 31157476)
- Acetylcysteine inhibits the reaction [[hydroquinone metabolite results in increased reactive oxygen species biosynthetic process] which results in increased abundance of Reactive Oxygen Species], in Liver, Epithelial Cells, Cell Line, Intracellular Space (PMID 30976846)
- Acetylcysteine inhibits the reaction [[hydroquinone results in increased reactive oxygen species biosynthetic process] which results in increased abundance of Reactive Oxygen Species], in Liver, Epithelial Cells, Cell Line, Intracellular Space (PMID 30976846)
- Acetylcysteine inhibits the reaction [[quinone results in increased reactive oxygen species biosynthetic process] which results in increased abundance of Reactive Oxygen Species], in Liver, Epithelial Cells, Cell Line, Intracellular Space (PMID 30976846)
- Acetylcysteine inhibits the reaction [[tomentosin affects reactive oxygen species biosynthetic process] which results in increased abundance of Reactive Oxygen Species], in Bone and Bones, Cell Line, Tumor, Intracellular Space (PMID 30917517)
- apigenin-6,8-di-C-glycopyranoside inhibits the reaction [[Glucose results in increased reactive oxygen species biosynthetic process] which results in increased abundance of Reactive Oxygen Species], in Human Umbilical Vein Endothelial Cells (PMID 26766560)
- [Benzo(a)pyrene results in increased reactive oxygen species biosynthetic process] which results in increased abundance of Reactive Oxygen Species, in Hep G2 Cells (PMID 31830554)
- [bioallethrin affects reactive oxygen species biosynthetic process] which results in increased abundance of Reactive Oxygen Species, in Erythrocytes (PMID 32097678)
- [[Cadmium Chloride results in increased abundance of Cadmium] which results in increased reactive oxygen species biosynthetic process] which results in increased abundance of Reactive Oxygen Species, in Monocytes, Cell Line (PMID 30359721)
- Cannabidiol inhibits the reaction [[Hydrogen Peroxide results in increased reactive oxygen species biosynthetic process] which results in increased abundance of Reactive Oxygen Species], in Skin, Keratinocytes, Cell Line (PMID 33955754)
- [[chromous chloride results in increased abundance of Chromium] which results in increased reactive oxygen species biosynthetic process] which results in increased abundance of Reactive Oxygen Species, in Monocytes, Cell Line (PMID 30359721)
- [corannulene affects reactive oxygen species biosynthetic process] which results in increased abundance of Reactive Oxygen Species, in Hep G2 Cells (PMID 31830554)
- [Glucose results in increased reactive oxygen species biosynthetic process] which results in increased abundance of Reactive Oxygen Species, in Human Umbilical Vein Endothelial Cells (PMID 26766560)
- HGF protein inhibits the reaction [[Hydrogen Peroxide affects reactive oxygen species biosynthetic process] which results in increased abundance of Reactive Oxygen Species], in Umbilical Cord, Blood, Mesenchymal Stem Cells, Intracellular Space (PMID 31313457)
- [Hydrogen Peroxide affects reactive oxygen species biosynthetic process] which results in increased abundance of Reactive Oxygen Species, in Umbilical Cord, Blood, Mesenchymal Stem Cells, Intracellular Space (PMID 31313457)
- [Hydrogen Peroxide results in increased reactive oxygen species biosynthetic process] which results in increased abundance of Reactive Oxygen Species, in Retinal Pigment Epithelium, Cell Line (PMID 31157476)
- [Hydrogen Peroxide results in increased reactive oxygen species biosynthetic process] which results in increased abundance of Reactive Oxygen Species, in Skin, Keratinocytes, Cell Line (PMID 33955754)
- [hydroquinone metabolite results in increased reactive oxygen species biosynthetic process] which results in increased abundance of Reactive Oxygen Species, in Liver, Epithelial Cells, Cell Line, Intracellular Space (PMID 30976846)
- [hydroquinone results in increased reactive oxygen species biosynthetic process] which results in increased abundance of Reactive Oxygen Species, in Liver, Epithelial Cells, Cell Line, Intracellular Space (PMID 30976846)
- [[lead acetate results in increased abundance of Lead] which results in increased reactive oxygen species biosynthetic process] which results in increased abundance of Reactive Oxygen Species, in Neurons, Cell Line, Tumor, Mitochondria (PMID 31874198)
- [[lead acetate results in increased abundance of Lead] which results in increased reactive oxygen species biosynthetic process] which results in increased abundance of Reactive Oxygen Species, in Neurons, Cell Line, Tumor (PMID 31874198)
- [lead chloride results in increased reactive oxygen species biosynthetic process] which results in increased abundance of Reactive Oxygen Species, in Monocytes, Cell Line (PMID 30359721)
- [limonin results in increased reactive oxygen species biosynthetic process] which results in increased abundance of Reactive Oxygen Species, in A549 Cells (PMID 31702096)
- luteolin-7-glucoside inhibits the reaction [[Hydrogen Peroxide results in increased reactive oxygen species biosynthetic process] which results in increased abundance of Reactive Oxygen Species], in Retinal Pigment Epithelium, Cell Line (PMID 31157476)
- [[Mercuric Chloride results in increased abundance of Mercury] which results in increased reactive oxygen species biosynthetic process] which results in increased abundance of Reactive Oxygen Species, in Monocytes, Cell Line (PMID 30359721)
- [Ouabain results in increased reactive oxygen species biosynthetic process] which results in increased abundance of Reactive Oxygen Species, in Prostate, Cell Line, Tumor (PMID 31436044)
- PPIF protein affects the reaction [[[lead acetate results in increased abundance of Lead] which results in increased reactive oxygen species biosynthetic process] which results in increased abundance of Reactive Oxygen Species], in Neurons, Cell Line, Tumor, Mitochondria (PMID 31874198)
- PPIF protein affects the reaction [[[lead acetate results in increased abundance of Lead] which results in increased reactive oxygen species biosynthetic process] which results in increased abundance of Reactive Oxygen Species], in Neurons, Cell Line, Tumor (PMID 31874198)
- [pyranoprofen results in increased reactive oxygen species biosynthetic process] which results in increased abundance of Reactive Oxygen Species, in Cornea, Stromal Cells, Cells, Cultured (PMID 31765691)
- [quinone results in increased reactive oxygen species biosynthetic process] which results in increased abundance of Reactive Oxygen Species, in Liver, Epithelial Cells, Cell Line, Intracellular Space (PMID 30976846)
- Reactive Oxygen Species inhibits the reaction [[Hydrogen Peroxide affects reactive oxygen species biosynthetic process] which results in increased abundance of Reactive Oxygen Species], in Umbilical Cord, Blood, Mesenchymal Stem Cells, Intracellular Space (PMID 31313457)
- scolymoside inhibits the reaction [[Glucose results in increased reactive oxygen species biosynthetic process] which results in increased abundance of Reactive Oxygen Species], in Human Umbilical Vein Endothelial Cells (PMID 26766560)
- [Selenic Acid results in increased reactive oxygen species biosynthetic process] which results in increased abundance of Reactive Oxygen Species, in Neurons, Cell Line, Tumor (PMID 31585128)
- [Selenomethionine results in increased reactive oxygen species biosynthetic process] which results in increased abundance of Reactive Oxygen Species, in Neurons, Cell Line, Tumor (PMID 31585128)
- [Silicon Dioxide affects reactive oxygen species biosynthetic process] which results in increased abundance of Reactive Oxygen Species, in THP-1 Cells, Macrophages (PMID 32223187)
- [Sodium Selenite results in increased reactive oxygen species biosynthetic process] which results in increased abundance of Reactive Oxygen Species, in Neurons, Cell Line, Tumor (PMID 31585128)
- THRA protein affects the reaction [Triiodothyronine inhibits the reaction [[Silicon Dioxide affects reactive oxygen species biosynthetic process] which results in increased abundance of Reactive Oxygen Species]], in THP-1 Cells, Macrophages (PMID 32223187)
- [thymoquinone affects reactive oxygen species biosynthetic process] which results in increased abundance of Reactive Oxygen Species, in Kidney, Cell Line, Tumor, Intracellular Space (PMID 31298468)
- [tomentosin affects reactive oxygen species biosynthetic process] which results in increased abundance of Reactive Oxygen Species, in Bone and Bones, Cell Line, Tumor, Intracellular Space (PMID 30917517)
- Triiodothyronine inhibits the reaction [[Silicon Dioxide affects reactive oxygen species biosynthetic process] which results in increased abundance of Reactive Oxygen Species], in THP-1 Cells, Macrophages (PMID 32223187)
- [1,1-bis(4-hydroxyphenyl)-2,2-dichloroethylene affects reactive oxygen species metabolic process] which affects the abundance of Reactive Oxygen Species, in Neurons, Cell Line, Tumor (PMID 38211720)
- [1,1-bis(4-hydroxyphenyl)-2,2-dichloroethylene affects reactive oxygen species metabolic process] which results in decreased abundance of Reactive Oxygen Species, in Neurons, Cell Line, Tumor, Spheroids, Cellular (PMID 38211720)
- [1,1-dimethylbutyl-1-deoxy-Delta(9)-THC affects reactive oxygen species metabolic process] which results in increased abundance of Reactive Oxygen Species, in Lung, Macrophages, Cells, Cultured (PMID 26467187)
- [1,2,5,8-tetrahydroxy anthraquinone affects reactive oxygen species metabolic process] which results in increased abundance of Reactive Oxygen Species, in Esophagus, Cell Line, Tumor, Intracellular Space (PMID 33030807)
- 1,2-bis(2-aminophenoxy)ethane N,N,N',N'-tetraacetic acid acetoxymethyl ester inhibits the reaction [[evodiamine affects reactive oxygen species metabolic process] which results in increased abundance of Reactive Oxygen Species], in Stomach, Cell Line, Tumor, Intracellular Space (PMID 34808100)
- 1,2-bis(2-aminophenoxy)ethane N,N,N',N'-tetraacetic acid acetoxymethyl ester inhibits the reaction [[Glyphosate affects reactive oxygen species metabolic process] which results in increased abundance of Reactive Oxygen Species], in Kidney Tubules, Proximal, Cell Line (PMID 30907447)
- 1,2-bis(2-aminophenoxy)ethane N,N,N',N'-tetraacetic acid acetoxymethyl ester inhibits the reaction [[Trichloroethylene affects reactive oxygen species metabolic process] which results in increased abundance of Reactive Oxygen Species], in HaCaT Cells, Intracellular Space (PMID 25855085)
- 1,2-bis(2-aminophenoxy)ethane-N,N,N',N'-tetraacetic acid inhibits the reaction [[Particulate Matter affects reactive oxygen species metabolic process] which results in increased abundance of Reactive Oxygen Species], in HaCaT Cells (PMID 32922182)
- [1,4-bis(2,3-epoxypropoxy)butane affects reactive oxygen species metabolic process] which results in increased abundance of Reactive Oxygen Species, in HaCaT Cells (PMID 33096205)
- [1,4-bis(2,3-epoxypropoxy)butane affects reactive oxygen species metabolic process] which results in increased abundance of Reactive Oxygen Species, in Dermis, Fibroblasts, Cell Line (PMID 33096205)
- [1-(4-(furo(2,3-b)quinolin-4-ylamino)phenyl)ethanone affects reactive oxygen species metabolic process] which results in increased abundance of Reactive Oxygen Species, in Stomach, Cell Line, Tumor, Intracellular Space (PMID 33246054)
- 1-(6-((3-methoxyestra-1,3,5(10)-trien-17-yl)amino)hexyl)-1H-pyrrole-2,5-dione inhibits the reaction [[Methamphetamine affects reactive oxygen species metabolic process] which results in increased abundance of Reactive Oxygen Species], in Neurons, Cell Line, Tumor (PMID 33421459)
- 1-aminobenzotriazole inhibits the reaction [[Trichloroethylene affects reactive oxygen species metabolic process] which results in increased abundance of Reactive Oxygen Species], in Hepatocytes, Cells, Cultured (PMID 29722447)
- 1-hydroxyalantolactone inhibits the reaction [[TGFB1 protein results in increased reactive oxygen species metabolic process] which results in increased abundance of Reactive Oxygen Species], in Lung, Fibroblasts, Cell Line (PMID 34758440)
- [1-Methyl-4-phenylpyridinium affects reactive oxygen species metabolic process] which results in increased abundance of Reactive Oxygen Species, in Neurons, Cell Line, Tumor (PMID 30302821, 34481870, 37822284)
- [1-Methyl-4-phenylpyridinium affects reactive oxygen species metabolic process] which results in increased abundance of Reactive Oxygen Species, in Neurons, Cell Line, Tumor, Intracellular Space (PMID 36629037)
- [1-Methyl-4-phenylpyridinium affects reactive oxygen species metabolic process] which results in increased abundance of Reactive Oxygen Species, in Neurons, Cell Line, Tumor, Mitochondria (PMID 36629037)
- 1-methylpropyl-2-imidazolyl disulfide promotes the reaction [[arsenite results in increased reactive oxygen species metabolic process] which results in increased abundance of Reactive Oxygen Species], in Urothelium, Cell Line, Transformed, Intracellular Space (PMID 36343453)
- [1-nitropyrene affects reactive oxygen species metabolic process] which results in increased abundance of Reactive Oxygen Species, in Trophoblasts, Cell Line, Transformed, Intracellular Space (PMID 37993079)
- 2-(2-amino-3-methoxyphenyl)-4H-1-benzopyran-4-one inhibits the reaction [Phytic Acid inhibits the reaction [[Glucose affects reactive oxygen species metabolic process] which results in increased abundance of Reactive Oxygen Species]], in Bone Marrow, Stem Cells, Cells, Cultured (PMID 38000455)
